Reaction: FADH2 (MNXM1105762) + all-trans-4,4'-diapolycopene (MNXM1810) + 2 H(+) (MNXM1) = FAD (MNXM1364149) + all-trans-4,4'-diaponeurosporene (MNXM729587)
Mass and charge balanced.

The same reaction in each source database:
- KEGG: 4,4'-Diaponeurosporene + FAD <=> 4,4'-Diapolycopene + FADH2
- MetaCyc: all-trans-4,4'-diaponeurosporene + FAD + H+ => all-trans-4,4'-diapolycopene + FADH2
- Rhea: all-trans-4,4'-diaponeurosporene + FAD + H(+) = all-trans-4,4'-diapolycopene + FADH2
- ModelSEED: FAD + 4,4'-Diaponeurosporene = FADH2 + 4,4'-Diapolycopene

Names: 4,4'-diapophytoene:FAD oxidoreductase; 4,4'-diapophytoene desaturase; 15-cis-4,4'-diapophytoene:FAD oxidoreductase; CrtN; dehydrosqualene desaturase; R09746; 4,4'-diapophytoene desaturase (4,4'-diapolycopene-forming)
EC numbers: 1.3.8.2 (4,4'-diapophytoene desaturase (4,4'-diapolycopene-forming))
Source identifiers: KEGG R09746, MetaCyc RXN-12258, Rhea 31407, ModelSEED rxn16594
MetaNetX MNXR192268
